SEK4b (cpd22997) in ModelSEED biochemistry

formula C16H13O7, charge -1, mass 318.0; SMILES Cc1cc(O)cc2c1C(=O)CC(O)(Cc1cc(=O)cc([O-])o1)O2; InChIKey UPCIFQHZBUREPV-UHFFFAOYSA-M

Synonyms: octoketide 4b

MetaCyc CPD-11556

Formed in:
- 7 H+ + 8 Malonyl-CoA => H2O + 8 CoA + 8 CO2 + SEK4b (rxn21090)
- Chrysarobin => SEK4b (rxn21100)